Pathway figure: Synthetic build-up of NADH and acetyl-CoA (shown on the left) in the 1-butanol production system
Paper: Driving Forces Enable High-Titer Anaerobic 1-Butanol Synthesis in Escherichia coli. Claire R. Shen, et al. Appl Environ Microbiol. 2011 May;77(9):2905-2915. PMC3126405, F1

Caption: Synthetic build-up of NADH and acetyl-CoA (shown on the left) in the 1-butanol production system. Shown on the right is the 1-butanol production pathway engineered in E. coli from C. acetobutylicum (boxed). Acetyl-CoA initiates the NADH-consuming reactions. A total of four NADH molecules is needed to make one 1-butanol molecule. Enzymes that utilize NADH directly as the electron donor (Ter) are coupled more tightly to the NADH driving force than the enzymes that require additional electron transfer mediators (Bcd). Elimination of Pta, involved in acetate production, not only increased the pools of available acetyl-CoA but also reduced ATP synthesis, both of which can be used as driving forces to increase 1-butanol production. SUC, succinate; PEP, phosphoenolpyruvate; LAC, lactate; ETF, electron transfer flavoprotein; Fd, ferrodoxin. CB, C. boidinii; CA, C. acetobutylicum; EC, E. coli.
